Organism: Burkholderia pseudomallei (strain 668)

Sub-pathway: N-acetyl-alpha-D-glucosamine 1-phosphate from alpha-D-glucosamine 6-phosphate (route II)
Step 2 of 2: Bifunctional protein GlmU, gene glmU (BURPS668_0324), UniProt A3N4V7, EC 2.7.7.23, 2.3.1.157
  alpha-D-glucosamine 1-phosphate + acetyl-CoA = N-acetyl-alpha-D-glucosamine 1-phosphate + CoA + H(+) [RHEA:13725]
  N-acetyl-alpha-D-glucosamine 1-phosphate + UTP + H(+) = UDP-N-acetyl-alpha-D-glucosamine + diphosphate [RHEA:13509]
  Cofactors: Mg(2+)
  Location: Cytoplasm
  Function: Catalyzes the last two sequential reactions in the de novo biosynthetic pathway for UDP-N-acetylglucosamine (UDP-GlcNAc). The C-terminal domain catalyzes the transfer of acetyl group from acetyl coenzyme A to glucosamine-1-phosphate (GlcN-1-P) to produce N-acetylglucosamine-1-phosphate (GlcNAc-1-P), which is converted into UDP-GlcNAc by the transfer of uridine 5-monophosphate (from uridine 5-triphosphate), a reaction catalyzed by the N-terminal domain.
  Evidence for the pathway: by sequence model

Sub-pathway: UDP-N-acetyl-alpha-D-glucosamine from N-acetyl-alpha-D-glucosamine 1-phosphate
Step 1 of 1: Bifunctional protein GlmU, gene glmU (BURPS668_0324), UniProt A3N4V7, EC 2.7.7.23, 2.3.1.157
  alpha-D-glucosamine 1-phosphate + acetyl-CoA = N-acetyl-alpha-D-glucosamine 1-phosphate + CoA + H(+) [RHEA:13725]
  N-acetyl-alpha-D-glucosamine 1-phosphate + UTP + H(+) = UDP-N-acetyl-alpha-D-glucosamine + diphosphate [RHEA:13509]
  Cofactors: Mg(2+)
  Location: Cytoplasm
  Evidence for the pathway: by sequence model

Pathway: UDP-N-acetyl-alpha-D-glucosamine biosynthesis (nucleotide-sugar biosynthesis) in Burkholderia pseudomallei (strain 668).
